Organism: Homo sapiens
Source: miRTarBase
Content: experimentally tested microRNA to target interactions; genes are those of the organism named

Weak evidence from HITS-CLIP, PMID 19536157 (1):
- SYTL4 (synaptotagmin like 4)

Weak evidence from HITS-CLIP, PMID 23313552 (3):
- MIDN (midnolin)
- SUMO2 (small ubiquitin like modifier 2)
- KITLG (KIT ligand)

Weak evidence from HITS-CLIP, PMID 23706177 (1):
F2RL2

Weak evidence from HITS-CLIP, PMID 23824327 (4):
- ANO6 (anoctamin 6)
- TGFB2 (transforming growth factor beta 2)
- ZNF689 (zinc finger protein 689)
- SLC38A5 (solute carrier family 38 member 5)

Weak evidence from HITS-CLIP, PMID 27418678 (1):
SMAD4

Weak evidence from PAR-CLIP, PMID 20371350 (3):
CKAP2L, HNRNPAB, TOR3A

Weak evidence from PAR-CLIP, PMID 21572407 (5):
ANKRD27, MAT2A, PABPC1, ZNF449, ZNF526

Weak evidence from PAR-CLIP, PMID 22012620 (3):
ARL8B PDZD8 SFMBT2

Weak evidence from PAR-CLIP, PMID 22100165 (2):
- ZNRF3 (zinc and ring finger 3)
- LRWD1 (leucine rich repeats and WD repeat domain containing 1)

Weak evidence from PAR-CLIP, PMID 22291592 (1):
- PARVA (parvin alpha)

Weak evidence from PAR-CLIP, PMID 23446348 (4):
CEBPG, H2AC8, MTRNR2L4, WBP2

Weak evidence from PAR-CLIP, PMID 23592263 (9):
- TMEM239 (transmembrane protein 239)
- ZER1 (zyg-11 related cell cycle regulator)
- RNASEK (ribonuclease K)
- SYNCRIP (synaptotagmin binding cytoplasmic RNA interacting protein)
- TBC1D19 (TBC1 domain family member 19)
- ATG9A (autophagy related 9A)
- SCD (stearoyl-CoA desaturase)
- WDCP (WD repeat and coiled coil containing)
- GPRC5A (G protein-coupled receptor class C group 5 member A)

Weak evidence from PAR-CLIP, PMID 24398324 (1):
BTG2

Weak evidence from PAR-CLIP, PMID 26701625 (7):
- WDR45B (WD repeat domain 45B)
- SLC7A5 (solute carrier family 7 member 5)
- ADM2 (adrenomedullin 2)
- MAFG (MAF bZIP transcription factor G)
- HRK (harakiri, BCL2 interacting protein)
- GMEB2 (glucocorticoid modulatory element binding protein 2)
- PABPN1 (poly(A) binding protein nuclear 1)

Weak evidence from PAR-CLIP, PMID 27292025 (4):
CDC34, ITGA3, MTRNR2L11, YWHAB

microRNA: hsa-miR-3661
